Menaquinone biosynthesis in an organism that the file does not name
Subsystem of OptFlux repository model iAP358, a genome-scale metabolic model of an organism that the file does not name. It holds 8 reactions.

reaction | equation | compartment | EC | gene rule | PMID
menF | chorismate ⇌ isochorismate | cytoplasm | - | - | -
menD | 2-oxoglutarate + isochorismate → pyruvate + CO2 + 2-succinyl-6-hydroxy-2,4-cyclohexadiene-1-carboxylate | cytoplasm | - | - | -
menC | 2-succinyl-6-hydroxy-2,4-cyclohexadiene-1-carboxylate → H2O + 2-succinylbenzoate | cytoplasm | - | - | -
menE | CoA + ATP + 2-succinylbenzoate → AMP + diphosphate + 2-succinylbenzoyl-CoA | cytoplasm | - | - | -
menB | 2-succinylbenzoyl-CoA → CoA + 1,4-dihydroxy-2-naphthoate | cytoplasm | - | - | -
menA | trans-heptaprenyl diphosphate + 1,4-dihydroxy-2-naphthoate → CO2 + 2-demethyl menaquinone + diphosphate | cytoplasm | - | - | -
ubiE | 2-demethyl menaquinone + S-adenosyl-L-methionine → menaquinol + S-adenosyl-L-homocysteine | cytoplasm | - | - | -
unk | menaquinol ⇌ 2 H(+) + menaquinone | cytoplasm | - | - | -